Ortholog: mediator of RNA polymerase II transcription subunit 18
KEGG ortholog K15135
Symbol: MED18

[Functional classification]
KEGG Orthology (KO) > Brite Hierarchies > Protein families: genetic information processing > Transcription machinery
Transcription machinery > Eukaryotic type > RNA polymerase II system > Mediator complex > Head

[Genes in model organisms]
Homo sapiens (human): MED18
Mus musculus (house mouse): Med18
Drosophila melanogaster (fruit fly): MED18
Caenorhabditis elegans (nematode): mdt-18
Arabidopsis thaliana (thale cress): AT2G22370
Rattus norvegicus (rat): Med18
Danio rerio (zebrafish): med18
Oryza sativa japonica (Japanese rice): 4328596

[References]
Gu JY et al. Novel Mediator proteins of the small Mediator complex in Drosophila SL2 cells. J Biol Chem 277:27154-61 (2002) doi:10.1074/jbc.M204144200
